Text mining of the figure suggests these Homo sapiens genes: CTNNB1, GSK3B, PTEN

Caption: PPAR γ agonists activate Smad7, an inhibitor of Smads pathway. PPAR γ agonists activate PTEN, which inhibits both PI3K/Akt pathway and TGF-β1 signaling. PPAR γ agonists activate DKK and Smad7, two inhibitors of WNT/beta-catenin pathway leading to the β-catenin degradation in the proteasome. PPAR γ agonists activate GSK-3β activity, which forms the destruction complex to degrade β-catenin. In contrast, presence of WNT ligands inhibits GSK-3β and lead to cytosolic accumulation of β-catenin. Then nuclear β-catenin associates with TCF/LEF in the nucleus to inhibit PPAR γ expression.
Paper: Interactions between TGF-β1, canonical WNT/β-catenin pathway and PPAR γ in radiation-induced fibrosis. Alexandre Vallée, et al. Oncotarget. 2017 Oct 27;8(52):90579-90604. PMC5685775, F4
Pathway figure: Interactions between TGFB1, canonical WNT/Beta-catenin pathway and PPAR G in radiation-induced fibrosis
